EWSR1 (EWS RNA binding protein 1)
Homo sapiens, PhosphoSitePlus regulatory sites

Protein type: Oncoprotein; RNA-binding; Transcription, coactivator/corepressor
UniProt: Q01844

Modified sites with a known effect (3):
- T79 phosphorylation: QPPTGYTtPTAPQAY | function: molecular association, regulation; intracellular localization | process: cell cycle regulation | protein binding: AurB (induced) | note: induces aneuploidy in EWS/FLI1 cells; as EWS/FLI1 fusion | PMID 33293370
- S266 phosphorylation: SSYGQQSsFRQDHPS | function: intracellular localization | process: transcription, induced | PMID 11313922
- Y656 phosphorylation: QERRDRPy_______ | function: intracellular localization | note: nuclear import | PMID 21647358
